Organism: Halorhodospira halophila (strain DSM 244 / SL1) (Ectothiorhodospira halophila (strain DSM 244 / SL1))

Sub-pathway: lipid IV(A) from (3R)-3-hydroxytetradecanoyl-[acyl-carrier-protein] and UDP-N-acetyl-alpha-D-glucosamine
Step 1 of 6: Acyl-[acyl-carrier-protein]--UDP-N-acetylglucosamine O-acyltransferase, gene lpxA (Hhal_1456), UniProt A1WX11, EC 2.3.1.129
  a (3R)-hydroxyacyl-[ACP] + UDP-N-acetyl-alpha-D-glucosamine = a UDP-3-O-[(3R)-3-hydroxyacyl]-N-acetyl-alpha-D-glucosamine + holo-[ACP] [RHEA:67812]
  Location: Cytoplasm
  Function: Involved in the biosynthesis of lipid A, a phosphorylated glycolipid that anchors the lipopolysaccharide to the outer membrane of the cell.
  Evidence for the pathway: by sequence model
Step 2 of 6: UDP-3-O-acyl-N-acetylglucosamine deacetylase, gene lpxC (Hhal_2084), UniProt A1WYT6, EC 3.5.1.108
  a UDP-3-O-[(3R)-3-hydroxyacyl]-N-acetyl-alpha-D-glucosamine + H2O = a UDP-3-O-[(3R)-3-hydroxyacyl]-alpha-D-glucosamine + acetate [RHEA:67816]
  Cofactors: Zn(2+)
  Function: Catalyzes the hydrolysis of UDP-3-O-myristoyl-N-acetylglucosamine to form UDP-3-O-myristoylglucosamine and acetate, the committed step in lipid A biosynthesis.
  Evidence for the pathway: by sequence model
Step 6 of 6: Tetraacyldisaccharide 4'-kinase, gene lpxK (Hhal_1245), UniProt A1WWF8, EC 2.7.1.130
  a lipid A disaccharide + ATP = a lipid IVA + ADP + H(+) [RHEA:67840]
  Evidence for the pathway: by sequence model

Pathway: lipid IV(A) biosynthesis (glycolipid biosynthesis) in Halorhodospira halophila (strain DSM 244 / SL1) (Ectothiorhodospira halophila (strain DSM 244 / SL1)).
